Organism: Homo sapiens

Regulation collected from pathway and interaction resources:
- TAP2 (Antigen peptide transporter 2) acts on [this gene product] [BioGRID, DIP, HINT, HPRD, IntAct, Macrophage, SPIKE; PMID 11381133, 19297616, 26789246, 12213826, 16828748, 17055437, 18802093, 19201886, 27935481, 30833792, 33961781, 11133832, 28514442, 10618487, 125051506, 17145710]
- TAPBP (Tapasin) acts on [this gene product] [BioGRID, HINT, HPRD, IntAct, KEGG, Macrophage, SPIKE, Wang; PMID 12213826, 17055437, 18802093, 19201886, 16828748, 10618487, 17145710]
- B2M (Beta-2-microglobulin) acts on [this gene product] [HINT, Macrophage, SPIKE; PMID 17055437, 18802093, 10618487, 17145710]
- CALR (Calreticulin) acts on [this gene product] [Macrophage, SPIKE; PMID 10618487, 17145710]
- PDIA5 (Protein disulfide-isomerase A5) acts on [this gene product] [Macrophage; PMID 10618487]
- TP53 (Cellular tumor antigen p53) activates [this gene product] [SPIKE, Wang; PMID 18431400]
- Signalling regulators without a cited paper, each activates [this gene product]: IFNG, TNF [Wang]
- IRF1 (Interferon regulatory factor 1) induces transcription of [this gene product] [ARACNe-GTEx, ENCODE-proximal, ExTRI, JASPAR, NTNU.Curated, TFe, TRRUST, DoRothEA confidence A; PMID 14735146, 15778351, 18694960, 8885869, 9632673]
- STAT1 (Signal transducer and activator of transcription 1-alpha/beta) induces transcription of [this gene product] [ARACNe-GTEx, ENCODE-proximal, ExTRI, HOCOMOCO, NTNU.Curated, RegNetwork, SIGNOR, TRED, TRRUST, DoRothEA confidence A; PMID 10975834, 14735146, 15240699, 15778351, 9632673]
- CDX1 (Homeobox protein CDX-1) induces transcription of [this gene product] [ExTRI, NTNU.Curated; PMID 10964750]
- CDX2 (Homeobox protein CDX-2) induces transcription of [this gene product] [ExTRI, NTNU.Curated; PMID 10964750]
- FOXP3 (Forkhead box protein P3) regulates transcription of [this gene product] [HTRIdb; PMID 20554955]
- IRF2 (Interferon regulatory factor 2) induces transcription of [this gene product] [ExTRI, HOCOMOCO, JASPAR, NTNU.Curated, SIGNOR, TRRUST, DoRothEA confidence A; PMID 15778351]
- NFKB1 (Nuclear factor NF-kappa-B p105 subunit) induces transcription of [this gene product] [ARACNe-GTEx, ENCODE-proximal, TRRUST, DoRothEA confidence D; PMID 18694960]
- RELA (Transcription factor p65) induces transcription of [this gene product] [ARACNe-GTEx, TRRUST, DoRothEA confidence D; PMID 18694960]
- TP53 (Cellular tumor antigen p53) regulates transcription of [this gene product] [DoRothEA-reviews, HOCOMOCO, DoRothEA confidence A; PMID 18431400]
- hsa-miR-200a-5p targets the mRNA of [this gene product] [miRTarBase; PMID 32923135]
- hsa-miR-330 targets the mRNA of [this gene product] [miRTarBase; PMID 36119061]
- hsa-miR-346 targets the mRNA of [this gene product] [miRTarBase; PMID 22002058]
- Binding partners, no direction known: HLA-F [HPRD, SPIKE; PMID 11169396, 16189514]; HLA-G [HPRD, SPIKE; PMID 9103419, 16189514]; KRTAP4-12 [HPRD, SPIKE; PMID 16189514, 16713569]; MDFI [HPRD, SPIKE; PMID 16189514, 16713569]; PSMB8 [HPRD, SPIKE; PMID 15488952, 17145710]

Intercellular roles and location: intracellular, receptor, transmembrane

Target: TAP1
Identifier: Q03518
Protein name: Antigen peptide transporter 1